MNXR193346: beta-ketoacyl-[acyl-carrier-protein] synthase II

Reaction: a 12-methyltridecanoyl-[acp] (MNXM1133788) + H(+) (MNXM1) + a malonyl-[acp] (MNXM731939) = a 14-methyl-3-oxopentadecanoyl-[acp] (MNXM1133794) + CO2 (MNXM13) + a soluble [acyl-carrier protein] (MNXM740695)
Mass and charge balanced.
EC numbers: 2.3.1.179 (beta-ketoacyl-[acyl-carrier-protein] synthase II)

The same reaction in each source database:
- MetaCyc RXN-21701: a 12-methyltridecanoyl-[acp] + a malonyl-[acp] + H+ => a 14-methyl-3-oxopentadecanoyl-[acp] + CO2 + a soluble [acyl-carrier protein]
